Strap: innate immunity interactions
Curated in InnateDB. Organism: Mus musculus.

Map3k5 interacts with Strap (physical association). coimmunoprecipitation, fibroblast, embryonic fibroblast cell line, PMID 19880523